Organism: Arabidopsis thaliana
Source: PlantGSEA

Genes (47):
- AIG1 (P-loop containing nucleoside triphosphate hydrolases superfamily protein)
- AT1G11440 (uncharacterized protein)
- AT1G13750 (Purple acid phosphatases superfamily protein)
- AT1G21050 (MIZU-KUSSEI-like protein (Protein of unknown function, DUF617))
- AT1G21590 (kinase with adenine nucleotide alpha hydrolases-like domain-containing protein)
- AT1G29430 (SAUR-like auxin-responsive protein family)
- AT1G65190 (Protein kinase superfamily protein)
- AT2G07180 (Protein kinase superfamily protein)
- AT2G17830 (F-box and associated interaction domains-containing protein)
- AT2G30150 (UDP-Glycosyltransferase superfamily protein)
- AT2G41950 (DNA-directed RNA polymerase subunit beta)
- AT3G15530 (S-adenosyl-L-methionine-dependent methyltransferases superfamily protein)
- AT3G19400 (Cysteine proteinases superfamily protein)
- AT3G24570 (Peroxisomal membrane 22 kDa (Mpv17/PMP22) family protein)
- AT3G51450 (Calcium-dependent phosphotriesterase superfamily protein)
- AT3G62110 (Pectin lyase-like superfamily protein)
- AT4G34090 (cyclin delta-3)
- AT4G36150 (Disease resistance protein (TIR-NBS-LRR class) family)
- AT5G42070 (uncharacterized protein)
- AT5G44520 (NagB/RpiA/CoA transferase-like superfamily protein)
- AT5G53880 (uncharacterized protein)
- AT5G60800 (Heavy metal transport/detoxification superfamily protein)
- AT5G61660 (glycine-rich protein)
- AT5G62840 (Phosphoglycerate mutase family protein)
- CAB3 (chlorophyll A/B binding protein 3)
- CALS1 (callose synthase 1)
- emb2726 (elongation factor Ts family protein)
- GDC1 (Ankyrin repeat family protein)
- GDH1 (glutamate dehydrogenase 1)
- GIP1
- GLR5 (glutamate receptor 5)
- GSA2 (glutamate-1-semialdehyde 2,1-aminomutase 2)
- LCD1 (reticulata-like protein, putative (DUF3411))
- MENG (S-adenosyl-L-methionine-dependent methyltransferases superfamily protein)
- NF-YB3 (nuclear factor Y, subunit B3)
- NUDT6 (nudix hydrolase homolog 6)
- OASC (O-acetylserine (thiol) lyase isoform C)
- PDF2 (protodermal factor 2)
- PGLCT (plastidic GLC translocator)
- PIP1;5 (plasma membrane intrinsic protein 1;5)
- PME1 (pectin methylesterase 1)
- PSAG (photosystem I subunit G)
- PSRP3/1 (Ribosomal protein PSRP-3/Ycf65)
- PSRP6 (plastid-specific 50S ribosomal protein 6)
- RBCS1A (ribulose bisphosphate carboxylase small chain 1A)
- RING1 (RING/U-box superfamily protein)
- SP1L3 (SPIRAL1-like3)

Down regulated (> 2 fold) with drought in WT and C2 (Table S5 PubmedID:18849493)

Gene set: PERERA_DROUGHT_WT_C2_DN
The phosphoinositide pathway and inositol-1,4,5-trisphosphate (InsP3) are implicated in plant responses to stress. To determine the downstream consequences of altered InsP3-mediated signaling, we generated transgenic Arabidopsis thaliana plants expressing the mammalian type I inositol polyphosphate 5-phosphatase (InsP 5-ptase), which specifically hydrolyzes soluble inositol phosphates and terminates the signal. Rapid transient Ca2+ responses to a cold or salt stimulus were reduced by ;30% in these transgenic plants. Drought stress studies revealed, surprisingly, that the InsP 5-ptase plants lost less water and exhibited increased drought tolerance. The onset of the drought stress was delayed in the transgenic plants, and abscisic acid (ABA) levels increased less than in the wild-type plants. Stomatal bioassays showed that transgenic guard cells were less responsive to the inhibition of opening by ABA but showed an increased sensitivity to ABA-induced closure. Transcript profiling revealed that the drought-inducible ABA-independent transcription factor DREB2A and a subset of DREB2A-regulated genes were basally upregulated in the InsP 5-ptase plants, suggesting that InsP3 is a negative regulator of these DREB2A-regulated genes. These results indicate that the drought tolerance of the InsP 5-ptase plants is mediated in part via a DREB2A-dependent pathway and that constitutive dampening of the InsP3 signal reveals unanticipated interconnections between signaling pathways.
Authors: Liming Lai and Xijin Ge
Collection: Literature
